Ectoine biosynthesis in Marinococcus halophilus

Class: Amine and polyamine biosynthesis

Sub-pathway: L-ectoine from L-aspartate 4-semialdehyde
Step 1 of 3: Diaminobutyrate--2-oxoglutarate transaminase, gene ectB, UniProt O06060, EC 2.6.1.76
  L-2,4-diaminobutanoate + 2-oxoglutarate = L-aspartate 4-semialdehyde + L-glutamate [RHEA:11160]
  Cofactors: pyridoxal 5'-phosphate
Step 2 of 3: L-2,4-diaminobutyric acid acetyltransferase, gene ectA, UniProt O06059, EC 2.3.1.178
  L-2,4-diaminobutanoate + acetyl-CoA = (2S)-4-acetamido-2-aminobutanoate + CoA + H(+) [RHEA:16901]
  Function: Catalyzes the acetylation of L-2,4-diaminobutyrate (DABA) to gamma-N-acetyl-alpha,gamma-diaminobutyric acid (ADABA) with acetyl coenzyme A.
Step 3 of 3: L-ectoine synthase, gene ectC, UniProt O06061, EC 4.2.1.108
  (2S)-4-acetamido-2-aminobutanoate = L-ectoine + H2O [RHEA:17281]
